Kinetic measurements of one enzymatic reaction
Saccharomyces cerevisiae: protein-tyrosine-phosphatase (EC 3.1.3.48), CDC14 (Q00684). Source: Kinetic and Mechanistic Studies of a Cell Cycle Protein Phosphatase Cdc14 (PMID 15128740).
  - forward direction; rate law Michaelis-Menten; recombinant; pH 7, 30 °C; kcat 9 ± 1 s^-1, kcat/Km(8-Fluoro-4-methylumbelliferyl phosphate) 1.5e+04 ± 1500 M^-1 s^-1, pKa 6.4, Km(8-Fluoro-4-methylumbelliferyl phosphate) 0.0007 ± 0.0002 M

Reaction: H2O + 8-Fluoro-4-methylumbelliferyl phosphate <-> Phosphate + 8-Fluoro-4-methylumbelliferone (SABIO-RK)